5S-rRNAs (cpd22177) in ModelSEED biochemistry

Synonyms: a 5S rRNA; a 5S ribosomal RNA

MetaCyc 5S-rRNAs

Formed in:
- 9S-RRNA <=> 5S-rRNAs + 2 ssRNAs (rxn26418, EC 3.1.26.12)
- 2 H2O + 9S-RRNA <=> 5S-rRNAs + 2 rRNA-fragments (rxn47508)